Organism: Homo sapiens

Receptors in cell-cell communication lists:
DPP4 (Dipeptidyl peptidase 4): listed by CellTalkDB, ConnectomeDB2025, LIANA consensus, LRdb; inferred from the human pair; PMID 15213224, 21738897

Ligand: ADA
Protein name: Adenosine deaminase